allantoin racemase
EC 5.1.99.3
Class: Isomerases > Racemases and epimerases > Acting on other compounds
Systematic name: allantoin racemase

[Reaction]
(S)(+)-allantoin = (R)(-)-allantoin

[Reactions in KEGG]
(S)-Allantoin <=> (R)(-)-Allantoin (R03925)

[Substrates]
(S)(+)-allantoin

[Products]
(R)(-)-allantoin

[Pathways]
Purine metabolism (map00230)
Metabolic pathways (map01100)
Microbial metabolism in diverse environments (map01120)

[Orthologs]
allantoin racemase (hpxA, K16841)

[History]
EC 5.1.99.3 created 1976

[References]
Van der Drift L et al. Allantoin racemase: a new enzyme from Pseudomonas species. Biochim Biophys Acta 391:240-8 (1975) PMID:237557
